MNXR154451: 1-5,8,11,14,17-Eicosapentaenoyl-sn-glycerol-3-phosphate O-acyltransferase (16:0) (ACP Substrate)

Reaction: 1-(5Z,8Z,11Z,14Z,17Z)-Eicosapentaenoyl-sn-glycerol-3-phosphate + palmitoyl-[acyl-carrier protein] = 1-5,8,11,14,17-eicosapentaenoyl-2-hexadecanoyl-sn-glycerol-3-phosphate + acyl carrier protein
Not balanced or not checked.

The same reaction in each source database:
- BiGG AGPATACP_EPA_PALM_h (1-5,8,11,14,17-Eicosapentaenoyl-sn-glycerol-3-phosphate O-acyltransferase (16:0) (ACP Substrate)): Acyl carrier protein + 1-5,8,11,14,17-eicosapentaenoyl-2-hexadecanoyl-sn-glycerol-3-phosphate = Palmitoyl-ACP (n-C16:0ACP) + 1-(5Z,8Z,11Z,14Z,17Z)-Eicosapentaenoyl-sn-glycerol-3-phosphate
